phosphoramidate:hexose 1-phosphotransferase
KEGG reaction R03148

Equation:
Phosphoramidate + D-Hexose <=> Ammonia + alpha-D-Hexose 1-phosphate

Compounds:
Ammonia (C00014, NH3)
D-Hexose (C00738, C6H12O6)
alpha-D-Hexose 1-phosphate (C01171, C6H13O9P)
Phosphoramidate (C02306, H2PO3NH2)

Substrate-product pairs:
D-Hexose / alpha-D-Hexose 1-phosphate (RC00078)

Enzymes:
phosphoramidate---hexose phosphotransferase (EC 2.7.1.62)

Comment:
general reaction (see R08514)

Cross-references:
RHEA: 10975
